cyanide degradation

Organisms with evidence: Glycine max, Arabidopsis thaliana
Source: PlantCyc 17.0

Identifier: P401-PWY
Pathway class: Degradation/Utilization/Assimilation - Other
Linked pathways: 3-cyano-L-alanine -> cyanide detoxification I; hydrogen cyanide -> ethene biosynthesis I (plants)
References: PMID 16667809, 10889265, 16593463, 5784950

Summary:
General background: Cyanide is a byproduct of the biosynthesis of the plant hormone ethylene. The oxidation of the immediate precursor of ethylene, i.e. 1-aminocyclopropane-1-carboxylic acid produces cyanide which is converted to β-cyanoalanine [PMID 16593463] which is channeled towards asparagine biosynthesis (see cyanide detoxification I). β-cyanoalanine has also been found to be an effective defense molecule against a variety of predators [PMID 5784950]. About the pathway: Because of the catalytic activity of β-cyanoalanine synthase cyanide does not accumulate in plants but is metabolized and directed towards the formation of L-asparagine. The enzyme catalyzing the formation of the non-protein amino acid beta-cyanoalanine from cysteine and cyanide, i.e. β-cyanoalanine synthase has been partially purified and characterized in spinach and <Arabidopsis thaliana [PMID 10889265].

Steps:
1. L-cysteine + hydrogen cyanide <=> hydrogen sulfide + 3-cyano-L-alanine + H+ (EC 4.4.1.9; L-3-CYANOALANINE-SYNTHASE-RXN)
   enzyme: L-3-cyanoalanine synthase [Arabidopsis thaliana], encoded by AT3G61440; evidence: PMID 10889265. Note: The cDNA encoding the β-cyanolanine synthase (CAS) involved in the degradation of cyanide was identified and partially characterized in Arabidopsis thaliana. The molecular function was confirmed by recombinant expression of the gene in E. coli and by the specific inhibition of the enzyme using CAS-raised antibodies.
   enzyme: β-cyano-L-alanine synthase [Spinacia oleracea], encoded by G-8872; activated by pyridoxal 5'-phosphate; inhibited by hydroxylamine, sodium tetrahydridoborate; evidence: PMID 10889265. Note: β-cyanoalanine synthase and cysteine synthase share structural and functional similarities. In Arabidopsis and spinach, β-cyanoalanine synthase is the mitochondrial cysteine synthase isoform which has high β-cyanoalanine synthase activity and low cysteine synthase activity. In addition to the mitochondrial isoform, the spinach cytosolic and chloroplastic cysteine synthase isoforms also showed low β-cyanoalanine synthase activities. The enzyme is a homodimer. Each subunit contains one molecule of pyridoxal 5'-phosphate. The addition of 5'-phosphate had an accelerating effect of enzyme activity. The enzyme activity increased 30% with addition of 1mM 5'-phosphate.

Genes (2): AT3G61440, G-8872
